EC 2.3.1.180: beta-ketoacyl-[acyl-carrier-protein] synthase III (BRENDA) (part 2 of 12)
Reaction: acetyl-CoA + a malonyl-[acyl-carrier protein] = an acetoacetyl-[acyl-carrier protein] + CoA + CO2

Reaction and mechanism:
- acetyl-CoA + a malonyl-[acyl-carrier protein] = an acetoacetyl-[acyl-carrier protein] + CoA + CO2 (active site structure a catayltic triad of Cys-His-Asn residues); Mycobacterium tuberculosis [Choi 2000b]
- acetyl-CoA + a malonyl-[acyl-carrier protein] = an acetoacetyl-[acyl-carrier protein] + CoA + CO2 (active site structure and catalytic reaction mechanism, T97, R46, W42, C122, R161, H258, and N289 are important for activity, structure-function relationship); Mycobacterium tuberculosis [Brown 2005]
- acetyl-CoA + a malonyl-[acyl-carrier protein] = an acetoacetyl-[acyl-carrier protein] + CoA + CO2 (active site structure contains a catalytic triad of His249-Asn279-Cys112 residues); Streptococcus pneumoniae [Khandekar 2001]
- acetyl-CoA + a malonyl-[acyl-carrier protein] = an acetoacetyl-[acyl-carrier protein] + CoA + CO2 (active site structure with a CoA/malonyl-ACP-binding channel leading from the enzyme surface to the buried active site Cys residue, a second channel leads from the active site to the surface with a threonine residue controlling the passage of longer acyl chains); Mycobacterium tuberculosis [Scarsdale 2001]
- acetyl-CoA + a malonyl-[acyl-carrier protein] = an acetoacetyl-[acyl-carrier protein] + CoA + CO2 (catalytic reaction mechanism for decarboxylation and condensation); Mycobacterium tuberculosis [Musayev 2005]
- acetyl-CoA + a malonyl-[acyl-carrier protein] = an acetoacetyl-[acyl-carrier protein] + CoA + CO2 (catalytic reaction mechanism might include a water molecule or a hydroxyl anion in Cys112 deprotonation, large conformational changes in the active site e.g. through disordering of four essential loops and the movement of the two catalytic residues Cys112 and His244); Escherichia coli [Qiu 2001]
- acetyl-CoA + a malonyl-[acyl-carrier protein] = an acetoacetyl-[acyl-carrier protein] + CoA + CO2 (catalytic reaction mechanism via a tetrahedral transition state, active site structure contains an oxyanion hole and a tunnel, catalytic residues are Cys112, His244, and Asn274, which are all required for condensation activity of the enzyme, additionally His244 and Asp274 are required for decarboxylation, Cys112 is essential for transacylation, overview); Escherichia coli [Davies 2000]
- acetyl-CoA + a malonyl-[acyl-carrier protein] = an acetoacetyl-[acyl-carrier protein] + CoA + CO2 (catalytic residues are Cys112, His244, and Asn274, catalytic reaction mechanism includes acetylation of Cys112 in the primer binding pocket, structure and reaction mechanism modeling); Escherichia coli [Qiu 1999]
- acetyl-CoA + a malonyl-[acyl-carrier protein] = an acetoacetyl-[acyl-carrier protein] + CoA + CO2 (catalytic residues are Cys123, His323, and Asn353); Pisum sativum [Jones 2003]
- acetyl-CoA + a malonyl-[acyl-carrier protein] = an acetoacetyl-[acyl-carrier protein] + CoA + CO2 (data support a new model for catalysis, in which FabH exists in an open form that permits binding of the long chain acyl-coenzyme A substrate binding and release of the corresponding 3-ketoacyl ACP product. Catalysis and intermediate steps in the process are proposed to occur in a closed form of the mtFabH. These conformational changes may be critical for binding and dissociation steps in other enzymes of the FAS pathways, including transfers between the type I and type II FASII components of Mycobacterium tuberculosis); Mycobacterium tuberculosis [Sachdeva 2008b]
- acetyl-CoA + a malonyl-[acyl-carrier protein] = an acetoacetyl-[acyl-carrier protein] + CoA + CO2 (ping pong reaction mechanism, catalysis involves His261, Arg150, and Arg306, determination of substrate binding site); Cuphea wrightii [Abbadi 2000a]
- acetyl-CoA + a malonyl-[acyl-carrier protein] = an acetoacetyl-[acyl-carrier protein] + CoA + CO2 (ping pong reaction mechanism, catalytically important residues are Phe298 and His238); Staphylococcus aureus [Qiu 2005]
- acetyl-CoA + a malonyl-[acyl-carrier protein] = an acetoacetyl-[acyl-carrier protein] + CoA + CO2 (proposed mechanism of condensation reaction in Streptococcus gordonii FabH between catalytic residues His249, Asn279 and Cys112); Streptococcus gordonii [Shamim 2015]
- acetyl-CoA + a malonyl-[acyl-carrier protein] = an acetoacetyl-[acyl-carrier protein] + CoA + CO2 (the active site is formed by Ala-Cys-Ala); Escherichia coli K-12 [Tsay 1992]
- acetyl-CoA + a malonyl-[acyl-carrier protein] = an acetoacetyl-[acyl-carrier protein] + CoA + CO2 (the enzyme catalyzes the Claisen condensation reaction by a ping-pong mechanism); Streptococcus pneumoniae, Staphylococcus aureus, Mycobacterium tuberculosis, Escherichia coli, Pseudomonas aeruginosa, Bacillus subtilis, Haemophilus influenzae [Wang 2013]
- acetyl-CoA + a malonyl-[acyl-carrier protein] = an acetoacetyl-[acyl-carrier protein] + CoA + CO2 (two-stage mechanism, driven by a dipole moment, the active site cysteine, Cys112 in YpFabH attacks the acyl group of a fatty acyl donor, transferring the acyl group to the enzyme. The bound fatty acyl donor molecule is displaced, and the receiving molecule or fatty acyl thioester to be elongated binds, initiating the transfer of the acyl group from the condensing enzyme to the recipient. The remaining residues of the catalytic triad, His243 and Asn273, are thought to stabilise the fatty acyl intermediate during transition states); Yersinia pestis [Nanson 2015]

Natural substrates and products:
- FabH catalyzes the initial step of fatty acid biosynthesis via a type II fatty acid synthase, FabH has an important role as essential enzyme combined with unique structural features and ubiquitous occurrence; Escherichia coli [Li 2009]
- FabH is regulated by Ser/Thr protein kinase-dependent phosphorylation at Thr45, overview; Mycobacterium tuberculosis, Mycobacterium tuberculosis H37Rv [Veyron-Churlet 2009]
- beta-ketoacyl-acyl carrier protein synthase III, FabH, carries out first the first condensation reaction in fatty acid biosynthesis, which determines the type of fatty acid produced in bacteria; Listeria monocytogenes, Listeria monocytogenes 10403S [Singh 2009]
- fatty acid composition and acyl-ACP content in the leaves; Nicotiana tabacum, Spinacia oleracea [Dehesh 2001]
- fatty acid composition and acyl-ACP content in the seeds; Brassica napus [Dehesh 2001]
- fatty acid composition of wild-type and mutant strains, the latter expressing plasmid-encoded Escherichia coli or Streptomyces glaucescens enzymes, overview; Streptomyces coelicolor [Li 2005]
- the enzyme is a key catalyst of fatty acid biosynthesis; Escherichia coli [Qiu 1999]
- the enzyme is essential for fatty acid biosynthesis; Lactiplantibacillus plantarum, Lactiplantibacillus plantarum ATCC BAA-793 [Kiatpapan 2001]
- the enzyme is important in fatty acid biosynthesis; Escherichia coli [Janson 2000, Qiu 2001]
- the enzyme is involved in biosynthesis of straight-chain and branched-chain fatty acids with the specificity for acyl-CoA substrate determining the produced fatty acid spectrum; Streptomyces glaucescens [Han 1998]
- the enzyme is not directly involved in tetracenomycin C biosynthesis; Streptomyces glaucescens [Florova 2002]
- the enzyme is responsible for the initiation of fatty acid biosynthesis and for viability; Streptomyces coelicolor, Streptomyces coelicolor A3(2) [Revill 2001]
- the enzyme prefers short-chain CoA primer substrates; Lactococcus lactis ssp. lactis, Lactococcus lactis ssp. lactis IL1403 [Lai 2003]
- the wild-type enzyme is able to induce synthesis of polyhydroxyalkanoates PHA copolymers from glucose in a strain which is transformed with gene phaC from Aeromonas caviae or gene phaC1 from Pseudomonas sp. strain 61-3, thus fatty acid biosynthesis may supply monomers for PHA production, overview; Escherichia coli [Nomura 2004]
- 2-methylbutyryl-CoA + malonyl-[acyl-carrier protein] -> 3-oxo-4-methylhexanoyl-[acyl-carrier protein] + CoA + CO2; Listeria monocytogenes, Listeria monocytogenes 10403S [Singh 2009]
- acetyl-CoA + a malonyl-[acyl-carrier protein] -> an acetoacetyl-[acyl-carrier protein] + CoA + CO2; Streptococcus pneumoniae, Staphylococcus aureus, Mycobacterium tuberculosis, Escherichia coli, Pseudomonas aeruginosa, Bacillus subtilis, Haemophilus influenzae, Staphylococcus aureus N315, Mycobacterium tuberculosis H37Rv, Enterococcus faecalis, Enterococcus faecalis ATCC 700802, Streptococcus gordonii, Streptococcus gordonii ATCC 35105, Synechococcus sp., Yersinia pestis, Streptomyces pactum, Shewanella oneidensis, Shewanella oneidensis ATCC 700550, Streptomyces toxytricini, Pseudomonas putida, Streptomyces coelicolor, Streptomyces griseus, Streptomyces peucetius, Streptomyces albus, Streptomyces viridochromogenes, Streptomyces antibioticus, Pseudomonas chlororaphis subsp. aurantiaca, Micromonospora echinospora, Corallococcus coralloides, Streptomyces tendae, Streptomyces galilaeus, Micromonospora carbonacea, Streptomyces sp. MA347, Streptomyces nodosus subsp. asukaensis, Streptomyces sp. KCTC 11604BP, Streptomyces sp. SN-593, Myxococcus fulvus, Streptomyces sp. 88-682, Micromonospora maris, Streptomyces sp. NRRL 11266, Actinomadura kijaniata, Streptomyces sp. CL190, Polymorphospora rubra, Streptomyces sp. SF2575, Dactylosporangium aurantiacum subsp. hamdenensis, Actinoplanes deccanensis, Streptomyces sp. NRRL 12068, Streptomyces sp. A2991200, Streptomyces sp. CM020, Streptomyces roseofulvus, Streptomyces griseoruber, Myxococcus fulvus Mxf50, Pseudomonas putida BW11M1, Streptomyces pactum ATCC 27456, Streptomyces albus XM211, Corallococcus coralloides B035, Micromonospora maris AB-18-032, Streptomyces antibioticus DSM 4072, Polymorphospora rubra K07-0510, Streptomyces roseofulvus AM-3867, Streptomyces griseus ATCC 49344, Dactylosporangium aurantiacum subsp. hamdenensis NRRL 18085, Micromonospora echinospora NRRL 15839, Streptomyces tendae HKI 017, Streptomyces coelicolor M511, Streptomyces viridochromogenes Tue57, Streptomyces antibioticus Tue2706, Pseudomonas chlororaphis subsp. aurantiaca BL915, Streptomyces galilaeus 3AR-33, Actinomadura kijaniata SCC1256, Acinetobacter baumannii, Ralstonia solanacearum, Xanthomonas oryzae pv. oryzae, Bacillus subtilis 168 [Wang 2013, Li 2014, Mittal 2015, Shamim 2015, Kuo 2014, Nanson 2015, Abugrain 2017, Meng 2018, Zhou 2017, Zhang 2019, Cao 2016, Nofiani 2019, Lee 2018, Yu 2016]
- acetyl-CoA + malonyl-[acyl-carrier protein] -> 3-oxobutanoyl-[acyl-carrier protein] + CoA + CO2; Escherichia coli K-12, Escherichia coli, Staphylococcus aureus, Enterococcus faecalis, Neisseria meningitidis, Streptococcus pneumoniae, Streptococcus pyogenes, Plasmodium falciparum, Francisella tularensis subsp. holarctica [Lee 2009b, Li 2009, Singh 2008, Lee 2009c, Wen 2009]
- acetyl-CoA + malonyl-[acyl-carrier protein] -> 3-oxobutanoyl-[acyl-carrier protein] + CoA + CO2 (FabH links FAS-I and FAS-II catalyzing the condensation of FAS-I-derived acyl-CoAs with malonyl-ACP); Mycobacterium tuberculosis, Mycobacterium tuberculosis H37Rv [Veyron-Churlet 2009]
- acetyl-CoA + malonyl-[acyl-carrier protein] -> acetoacetyl-[acyl-carrier protein] + CoA + CO2; Streptomyces glaucescens, Streptococcus pneumoniae, Escherichia coli, Staphylococcus aureus, Cuphea wrightii, Perilla frutescens, Nicotiana tabacum, Brassica napus, Cuphea hookeriana, Spinacia oleracea, Pisum sativum, Listeria monocytogenes, Listeria monocytogenes 10403S [Han 1998, Khandekar 2001, Lai 2003, Qiu 2005, Khandekar 2000, Abbadi 2000a, Hwang 2000, Dehesh 2001, Jones 2003, Singh 2009]
- acetyl-CoA + malonyl-[acyl-carrier protein] -> acetoacetyl-[acyl-carrier protein] + CoA + CO2 (FabH initiates the elongation of straight-chain fatty acids by the fatty acid synthase II complex, fatty acid synthesis pathway overview); Streptomyces glaucescens [Florova 2002]
- acetyl-CoA + malonyl-[acyl-carrier protein] -> acetoacetyl-[acyl-carrier protein] + CoA + CO2 (condensation of fatty acid synthase I-derived acyl-CoAs with malonyl-ACPs to initiates fatty acid synthase II-catalyzed fatty acid elongation, the enzyme links the two fatty acid synthase complexes); Mycobacterium tuberculosis, Mycobacterium tuberculosis H37Rv [Brown 2005]
- acetyl-CoA + malonyl-[acyl-carrier protein] -> acetoacetyl-[acyl-carrier protein] + CoA + CO2 (initial condensation reaction to start fatty acid biosynthesis by the type II fatty acid synthase, the enzyme is a target for fatty acid synthesis regulation by acyl-[acyl-carrier-protein]); Escherichia coli [Heath 1996]
- acetyl-CoA + malonyl-[acyl-carrier protein] -> acetoacetyl-[acyl-carrier protein] + CoA + CO2 (regulation by feedback inhibition); Escherichia coli [Davies 2000]
- acetyl-CoA + malonyl-[acyl-carrier protein] -> acetoacetyl-[acyl-carrier protein] + CoA + CO2 (regulation of the enzyme activity is involved in regulation of fatty acid synthesis); Cuphea wrightii [Abbadi 2000b]
- acetyl-CoA + malonyl-[acyl-carrier protein] -> acetoacetyl-[acyl-carrier protein] + CoA + CO2 (regulation of the enzyme activity is involved in regulation of the fatty acid synthesis); Cuphea wrightii [Abbadi 2000b]
- acetyl-CoA + malonyl-[acyl-carrier protein] -> acetoacetyl-[acyl-carrier protein] + CoA + CO2 (the enzyme catalyzes the initial step in fatty acid biosynthesis via type II fatty acid synthase); Staphylococcus aureus, Escherichia coli [He 2004]
- acetyl-CoA + malonyl-[acyl-carrier protein] -> acetoacetyl-[acyl-carrier protein] + CoA + CO2 (the enzyme initiates the fatty acid biosynthesis); Mycobacterium tuberculosis, Mycobacterium tuberculosis H37Rv, Streptomyces coelicolor, Enterococcus faecalis [Musayev 2005, Li 2005, Nie 2005]
- acetyl-CoA + malonyl-[acyl-carrier protein] -> acetoacetyl-[acyl-carrier protein] + CoA + CO2 (the enzyme initiates the fatty acid biosynthesis, overview); Streptomyces glaucescens [Smirnova 2001]
- acetyl-CoA + malonyl-[acyl-carrier protein] -> acetoacetyl-[acyl-carrier protein] + CoA + CO2 (the enzyme is essential for fatty acid biosynthesis, especially of short-chain fatty acids, by fatty acid synthase II initiating the elongation of fatty acids); Lactococcus lactis ssp. lactis, Lactococcus lactis ssp. lactis IL1403 [Lai 2003]
- acetyl-CoA + malonyl-[acyl-carrier protein] -> acetoacetyl-[acyl-carrier protein] + CoA + CO2 (the enzyme is involved in initiation of fatty acid elogantion by the fatty acid synthase II catalyzing the decarboxylative condensation between malonyl-ACP and acetyl-CoA, the enzyme is essential for viability, overview); Staphylococcus aureus [He 2002]
- acetyl-CoA + malonyl-[acyl-carrier protein] <=> acetoacetyl-[acyl-carrier protein] + CoA + CO2; Spinacia oleracea, Escherichia coli K-12 [Clough 1992, Tsay 1992]
- acetyl-CoA + malonyl-[acyl-carrier protein] <=> acetoacetyl-[acyl-carrier protein] + CoA + CO2 (first condensing step in fatty acid synthase reaction, the enzyme is feedback regulated in biosynthesis of medium chain fatty acids); Cuphea lanceolata [Brueck 1996]
- acyl-CoA + malonyl-[acyl-carrier protein] -> acetoacyl-[acyl-carrier protein] + CoA + CO2; Streptomyces coelicolor, Streptomyces coelicolor A3(2) [Revill 2001]
- acyl-CoA + malonyl-[acyl-carrier protein] -> acetoacyl-[acyl-carrier protein] + CoA + CO2 (the condensation reaction is the first step in elongation in fatty acid synthesis by fatty acid synthase complex); Mycobacterium tuberculosis [Choi 2000b]
- butyryl-CoA + malonyl-[acyl-carrier protein] -> 3-oxo-hexanoyl-[acyl-carrier protein] + CoA + CO2; Streptomyces glaucescens [Han 1998]
- butyryl-CoA + malonyl-[acyl-carrier protein] -> 3-oxohexanoyl-[acyl-carrier protein] + CoA + CO2; Listeria monocytogenes [Singh 2009]
- isobutyryl-CoA + malonyl-[acyl-carrier protein] -> 3-oxo-4-methyl-pentanoyl-[acyl-carrier protein] + CoA + CO2; Streptomyces glaucescens [Han 1998]
- isobutyryl-CoA + malonyl-[acyl-carrier protein] -> 3-oxo-4-methylpentanoyl-[acyl-carrier protein] + CoA + CO2; Listeria monocytogenes [Singh 2009]
- isovaleryl-CoA + malonyl-[acyl-carrier protein] -> 3-oxo-5-methylhexanoyl-[acyl-carrier protein] + CoA + CO2; Listeria monocytogenes [Singh 2009]
- myristoyl-CoA + malonyl-[acyl-carrier protein] -> 3-oxo-palmitoyl-[acyl-carrier protein] + CoA + CO2 (the enzyme plays a key role in initiation of the long-chain fatty acid route of meromycolic acid biosynthesis, a different enzyme with specificity for short-chain acyl-CoAs might also be responsible for meromycolic acid biosynthesis, biosynthetic pathway regulation mechanism); Mycobacterium tuberculosis [Scarsdale 2001]
- propionyl-CoA + malonyl-[acyl-carrier protein] -> 3-oxo-valeryl-[acyl-carrier protein] + CoA + CO2 (the enzyme specifies the propionate-starter unit for type II polyketide biosynthesis); Streptomyces peucetius [Bao 1999]

Substrates and products:
- Product profile analysis of FabH from Synechococcus sp. strain PCC 7002, overview. t´The major products are lauric acid, myristic acid, palmitic acid, and stearic acid; Synechococcus sp. [Kuo 2014]
- enzyme substrate specificity, overview; Yersinia pestis [Nanson 2015]
- no activity with acetyl-CoA, malonyl-CoA, and 2-methylmalonyl-CoA as primer for elongation of fatty acids, the enzyme shows also acyl-CoA:ACP transacylase activity for transfer of propionate to ACP; Streptomyces peucetius [Bao 1999]
- no activity with hexanoyl-CoA or octanoyl-CoA; Escherichia coli [Heath 1996]
- specificity of the enzyme for longer acyl-CoA chains, overview, the enzyme shows also acyl-CoA-[acyl-carrier-protein] transacylase activity; Mycobacterium tuberculosis, Mycobacterium tuberculosis H37Rv [Brown 2005]
- structural and dynamical aspect of catalytic mechanism of FabH, overview; Chlorella variabilis [Misra 2013]
- structure-function relationship, overview; Xanthomonas oryzae pv. oryzae, Xanthomonas oryzae pv. oryzae Xoo KACC10331 [Huynh 2009]
- substrate binding channel at the active site, structure, overview; Plasmodium falciparum, Escherichia coli, Plasmodium falciparum D6 [Alhamadsheh 2007a]
- substrate specificities of FabH1 and FabH2 with different primer substrates, both isozymes prefer branched-chain fatty acids; Bacillus subtilis [Choi 2000a]
- substrate specificity; Streptomyces coelicolor [Li 2005]
- substrate specificity, FabH has a clear preference for branched-chain CoA precursors versus acetyl-CoA at 30°C, while this preference is not so pronounced at 10°C, overview; Listeria monocytogenes, Listeria monocytogenes 10403S [Singh 2009]
- substrate specificity, no activity with isovaleryl-CoA, butyryl-CoA, and acetyl-CoA, the enzyme prefers long chain acyl-CoAs as primers rather than acyl-ACPs; Mycobacterium tuberculosis [Choi 2000b]
- substrate specificity, the enzyme also shows acetyltransferase activity, which is lower than the 3-ketoacyl carrier protein synthase activity; Spinacia oleracea [Clough 1992]
- substrate specificity, the recombinant enzyme prefers straight short-chain CoA primer substrates, preferred CoA primer is acetyl-CoA, no activity with lauroyl-CoA and palmitoyl-CoA; Streptococcus pneumoniae [Khandekar 2001]
- the enzyme has a preferance for using branched chain acyl-CoAs as primers and also displays a strong activity towards short or medium chain acyl-CoAs (about C4-C10); Xanthomonas oryzae pv. oryzae [Yu 2016]
- the enzyme possesses a large primer binding pocket determining the substrate specificity; Staphylococcus aureus [Qiu 2005]
- the enzyme shows also acetyl-CoA-[acyl-carrier-protein] transacylase activity; Pisum sativum [Jones 2003]
- the enzyme shows also acyl-CoA-[acyl-carrier-protein] transacylase activity; Escherichia coli [Khandekar 2000, Davies 2000]
- the enzyme shows also acyl-CoA:[acyl-carrier-protein] transacylase activity, i.e. ACAT activity, in a ratio of 1:0.12 with beta-oxoacyl-[acyl-carrier-protein] synthase III activity; Streptomyces glaucescens [Han 1998]
- (2E)-oct-2-enethioyl-CoA + (3S,5Z,8Z)-3-hydroxytetradeca-5,8-dienoyl-CoA -> (3S,5S,7Z,10Z)-2-hexyl-3,5-dihydroxyhexadeca-7,10-dienoic acid + ?; Streptomyces toxytricini [Zhang 2019]
- 2-methylbutyryl-CoA + malonyl-[acyl-carrier protein] -> 3-oxo-4-methyl-hexanoyl-[acyl-carrier protein] + CoA + CO2 (2-methylbutyryl-CoA is the preferred primer substrate of isozyme FabH1); Bacillus subtilis [Choi 2000a]
- 2-methylbutyryl-CoA + malonyl-[acyl-carrier protein] -> 3-oxo-4-methylhexanoyl-[acyl-carrier protein] + CoA + CO2 (2-methylbutyryl-CoA is the preferred substrate); Listeria monocytogenes, Listeria monocytogenes 10403S [Singh 2009]
- 2-methylcrotonyl-CoA + malonyl-[acyl-carrier protein] -> (4E)-4-methylhex-4-enoyl-[acyl-carrier protein] + CoA + CO2; Staphylococcus aureus [Qiu 2005]
- 3-oxoacyl-ACP + acetyl-CoA -> acetyl-ACP + 3-ketoacyl-CoA; Escherichia coli [Mueller 2012]
- [PtmQ]-S-methyl 2-methylbenzene-1-carbothioate + de-6-methylsalicylyl-pactamycin -> pactamycin + ?; Streptomyces pactum [Abugrain 2017]
- acetoacetyl-ACP + acetyl-CoA -> acetyl-ACP + acetoacetyl-CoA; Escherichia coli [Mueller 2012]
- acetyl-CoA + [acyl-carrier protein] -> acetyl-[acyl-carrier protein] + CoA (the enzyme also shows acetyltransferase activity); Escherichia coli K-12 [Tsay 1992]
- acetyl-CoA + a malonyl-[acyl-carrier protein] -> an acetoacetyl-[acyl-carrier protein] + CoA + CO2 (the enzyme shows a high selectivity for acetyl-CoA over acyl-ACP as its substrate. Escherichia coli FabH is inactive for longer-chain (greater than C4) primers and all branched-chain CoA primers); Escherichia coli [Wang 2013]
- acetyl-CoA + ACP -> acetyl-ACP + CoA (acetyl-CoA:ACP transacylase activity); Plasmodium falciparum [Du 2010]
- acetyl-CoA + malonyl-[acyl-carrier protein] -> 3-oxobutanoyl-[acyl-carrier protein] + CoA + CO2; Mycobacterium tuberculosis, Mycobacterium tuberculosis H37Rv, Bacillus subtilis, Bacillus subtilis 168 [Veyron-Churlet 2009, Choi 2000c]

References:
[Clough 1992] Clough, R.; Matthis, A.L.; Barnum, S.R.; Jaworski, J.G. Purification and characterization of 3-ketoacyl-acyl carrier protein synthase III from spinach. A condensing enzyme utilizing acetyl-coenzyme A to initiate fatty acid synthesis (1992), J. Biol. Chem., 267, 20992-20998.
[Han 1998] Han, L.; Lobo, S.; Reynolds, K.A. Characterization of beta-ketoacyl-acyl carrier protein synthase III from Streptomyces glaucescens and its role in initiation of fatty acid biosynthesis (1998), J. Bacteriol., 180, 4481-4486.
[Bao 1999] Bao, W.; Sheldon, P.J.; Hutchinson, C.R. Purification and properties of the Streptomyces peucetius DpsC beta-ketoacyl:acyl carrier protein synthase III that specifies the propionate-starter unit for type II polyketide biosynthesis (1999), Biochemistry, 38, 9752-9757.
[Choi 2000a] Choi, K.H.; Heath, R.J.; Rock, C.O. beta-ketoacyl-acyl carrier protein synthase III (FabH) is a determining factor in branched-chain fatty acid biosynthesis (2000), J. Bacteriol., 182, 365-370.
[Smirnova 2001] Smirnova, N.; Reynolds, K.A. Engineered fatty acid biosynthesis in Streptomyces by altered catalytic function of beta-ketoacyl-acyl carrier protein synthase III (2001), J. Bacteriol., 183, 2335-2342.
[Khandekar 2001] Khandekar, S.S.; Gentry, D.R.; Van Aller, G.S.; Warren, P.; Xiang, H.; Silverman, C.; Doyle, M.L.; Chambers, P.A.; Konstantinidis, A.K.; Brandt, M.; Daines, R.A.; Lonsdale, J.T. Identification, substrate specificity, and inhibition of the Streptococcus pneumoniae beta-ketoacyl-acyl carrier protein synthase III (FabH) (2001), J. Biol. Chem., 276, 30024-30030.
[He 2002] He, X.; Reynolds, K.A. Purification, characterization, and identification of novel inhibitors of the beta-ketoacyl-acyl carrier protein synthase III (FabH) from Staphylococcus aureus (2002), Antimicrob. Agents Chemother., 46, 1310-1318.
[Lai 2003] Lai, C.Y.; Cronan, J.E. beta-Ketoacyl-acyl carrier protein synthase III (FabH) is essential for bacterial fatty acid synthesis (2003), J. Biol. Chem., 278, 51494-51503.
[Brown 2005] Brown, A.K.; Sridharan, S.; Kremer, L.; Lindenberg, S.; Dover, L.G.; Sacchettini, J.C.; Besra, G.S. Probing the mechanism of the Mycobacterium tuberculosis beta-ketoacyl-ACP synthase III mtFabH: Factors influencing catalysis and substrate specificity (2005), J. Biol. Chem., 280, 32539-32547.
[Musayev 2005] Musayev, F.; Sachdeva, S.; Scarsdale, J.N.; Reynolds, K.A.; Wright, H.T. Crystal structure of a substrate complex of Mycobacterium tuberculosis beta-ketoacyl-acyl carrier protein synthase III (FabH) with lauroyl-coenzyme A (2005), J. Mol. Biol., 346, 1313-1321.
[Qiu 2005] Qiu, X.; Choudhry, A.E.; Janson, C.A.; Grooms, M.; Daines, R.A.; Lonsdale, J.T.; Khandekar, S.S. Crystal structure and substrate specificity of the beta-ketoacyl-acyl carrier protein synthase III (FabH) from Staphylococcus aureus (2005), Protein Sci., 14, 2087-2094.
[Janson 2000] Janson, C.A.; Konstantinidis, A.K.; Lonsdale, J.T.; Qiu, X. Crystallization of Escherichia coli beta-ketoacyl-ACP synthase III and the use of a dry flash-cooling technique for data collection (2000), Acta Crystallogr. Sect. D, 56, 747-748.
[He 2004] He, X.; Reeve, A.M.; Desai, U.R.; Kellogg, G.E.; Reynolds, K.A. 1,2-dithiole-3-ones as potent inhibitors of the bacterial 3-ketoacyl acyl carrier protein synthase III (FabH) (2004), Antimicrob. Agents Chemother., 48, 3093-3102.
[Kiatpapan 2001] Kiatpapan, P.; Kobayashi, H.; Sakaguchi, M.; Ono, H.; Yamashita, M.; Kaneko, Y.; Murooka, Y. Molecular characterization of Lactobacillus plantarum genes for beta-ketoacyl-acyl carrier protein synthase III (fabH) and acetyl coenzyme A carboxylase (accBCDA), which are essential for fatty acid biosynthesis (2001), Appl. Environ. Microbiol., 67, 426-433.
[Nomura 2004] Nomura, C.T.; Taguchi, K.; Taguchi, S.; Doi, Y. Coexpression of genetically engineered 3-ketoacyl-ACP synthase III (fabH) and polyhydroxyalkanoate synthase (phaC) genes leads to short-chain-length-medium-chain-length polyhydroxyalkanoate copolymer production from glucose in Escherichia coli JM109 (2004), Appl. Environ. Microbiol., 70, 999-1007.
[Khandekar 2000] Khandekar, S.S.; Konstantinidis, A.K.; Silverman, C.; Janson, C.A.; McNulty, D.E.; Nwagwu, S.; Van Aller, G.S.; Doyle, M.L.; Kane, J.F.; Qiu, X.; Lonsdale, J. Expression, purification, and crystallization of the Escherichia coli selenomethionyl beta-ketoacyl-acyl carrier protein synthase III (2000), Biochem. Biophys. Res. Commun., 270, 100-107.
[Abbadi 2000a] Abbadi, A.; Brummel, M.; Schutt, B.S.; Slabaugh, M.B.; Schuch, R.; Spener, F. Reaction mechanism of recombinant 3-oxoacyl-(acyl-carrier-protein) synthase III from Cuphea wrightii embryo, a fatty acid synthase type II condensing enzyme (2000), Biochem. J., 345, 153-160.
[Florova 2002] Florova, G.; Kazanina, G.; Reynolds, K.A. Enzymes involved in fatty acid and polyketide biosynthesis in Streptomyces glaucescens: role of FabH and FabD and their acyl carrier protein specificity (2002), Biochemistry, 41, 10462-10471.
[Revill 2001] Revill, W.P.; Bibb, M.J.; Scheu, A.K.; Kieser, H.J.; Hopwood, D.A. beta-Ketoacyl acyl carrier protein synthase III (FabH) is essential for fatty acid biosynthesis in Streptomyces coelicolor A3(2) (2001), J. Bacteriol., 183, 3526-3530.
[Li 2005] Li, Y.; Florova, G.; Reynolds, K.A. Alteration of the fatty acid profile of Streptomyces coelicolor by replacement of the initiation enzyme 3-ketoacyl acyl carrier protein synthase III (FabH) (2005), J. Bacteriol., 187, 3795-3799.
[Tsay 1992] Tsay, J.T.; Oh, W.; Larson, T.J.; Jackowski, S.; Rock, C.O. Isolation and characterization of the beta-ketoacyl-acyl carrier protein synthase III gene (fabH) from Escherichia coli K-12 (1992), J. Biol. Chem., 267, 6807-6814.
[Heath 1996] Heath, R.J.; Rock, C.O. Inhibition of beta-ketoacyl-acyl carrier protein synthase III (FabH) by acyl-acyl carrier protein in Escherichia coli (1996), J. Biol. Chem., 271, 10996-11000.
[Qiu 1999] Qiu, X.; Janson, C.A.; Konstantinidis, A.K.; Nwagwu, S.; Silverman, C.; Smith, W.W.; Khandekar, S.; Lonsdale, J.; Abdel-Meguid, S.S. Crystal structure of beta-ketoacyl-acyl carrier protein synthase III. A key condensing enzyme in bacterial fatty acid biosynthesis (1999), J. Biol. Chem., 274, 36465-36471.
[Choi 2000b] Choi, K.H.; Kremer, L.; Besra, G.S.; Rock, C.O. Identification and substrate specificity of beta-ketoacyl (acyl carrier protein) synthase III (mtFabH) from Mycobacterium tuberculosis (2000), J. Biol. Chem., 275, 28201-28207.
[Scarsdale 2001] Scarsdale, J.N.; Kazanina, G.; He, X.; Reynolds, K.A.; Wright, H.T. Crystal structure of the Mycobacterium tuberculosis beta-ketoacyl-acyl carrier protein synthase III (2001), J. Biol. Chem., 276, 20516-20522.
[Nie 2005] Nie, Z.; Perretta, C.; Lu, J.; Su, Y.; Margosiak, S.; Gajiwala, K.S.; Cortez, J.; Nikulin, V.; Yager, K.M.; Appelt, K.; Chu, S. Structure-based design, synthesis, and study of potent inhibitors of beta-ketoacyl-acyl carrier protein synthase III as potential antimicrobial agents (2005), J. Med. Chem., 48, 1596-1609.
[Qiu 2001] Qiu, X.; Janson, C.A.; Smith, W.W.; Head, M.; Lonsdale, J.; Konstantinidis, A.K. Refined structures of beta-ketoacyl-acyl carrier protein synthase III (2001), J. Mol. Biol., 307, 341-356.
[Hwang 2000] Hwang, S.K.; Hwang, Y.S. Molecular cloning and functional expression of Perilla frutescens 3-ketoacyl-(acyl carrier protein) synthase III (2000), Mol. Cells, 10, 375-381.
[Abbadi 2000b] Abbadi, A.; Brummel, M.; Spener, F. Knockout of the regulatory site of 3-ketoacyl-ACP synthase III enhances short- and medium-chain acyl-ACP synthesis (2000), Plant J., 24, 1-9.
[Dehesh 2001] Dehesh, K.; Tai, H.; Edwards, P.; Byrne, J.; Jaworski, J.G. Overexpression of 3-ketoacyl-acyl-carrier protein synthase IIIs in plants reduces the rate of lipid synthesis (2001), Plant Physiol., 125, 1103-1114.
[Brueck 1996] Brueck, F.M.; Brummel, M.; Schuch, R.; Spener, F. In-vitro evidence for feed-back regulation of beta-ketoacyl-acyl carrier protein synthase III in medium-chain fatty acid biosynthesis (1996), Planta, 198, 271-278.
[Jones 2003] Jones, A.L.; Gane, A.M.; Herbert, D.; Willey, D.L.; Rutter, A.J.; Kille, P.; Dancer, J.E.; Harwood, J.L. beta-Ketoacyl-acyl carrier protein synthase III from pea (Pisum sativum L.): properties, inhibition by a novel thiolactomycin analogue and isolation of a cDNA clone encoding the enzyme (2003), Planta, 216, 752-761.
[Davies 2000] Davies, C.; Heath, R.J.; White, S.W.; Rock, C.O. The 1.8 A crystal structure and active-site architecture of beta-ketoacyl-acyl carrier protein synthase III (FabH) from Escherichia coli (2000), Structure, 8, 185-195.
[Alhamadsheh 2007a] Alhamadsheh, M.M.; Waters, N.C.; Huddler, D.P.; Kreishman-Deitrick, M.; Florova, G.; Reynolds, K.A. Synthesis and biological evaluation of thiazolidine-2-one 1,1-dioxide as inhibitors of Escherichia coli beta-ketoacyl-ACP-synthase III (FabH) (2007), Bioorg. Med. Chem. Lett., 17, 879-883.
[Sachdeva 2008b] Sachdeva, S.; Musayev, F.N.; Alhamadsheh, M.M.; Scarsdale, J.N.; Wright, H.T.; Reynolds, K.A. Separate entrance and exit portals for ligand traffic in Mycobacterium tuberculosis FabH (2008), Chem. Biol., 15, 402-412.
[Huynh 2009] Huynh, K.H.; Natarajan, S.; Song, N.H.; Ngo, P.T.; Ahn, Y.J.; Kim, J.G.; Lee, B.M.; Eo, Y.D.; Kang, L.W. Cloning, expression, crystallization and preliminary X-ray crystallographic analysis of beta-ketoacyl-ACP synthase III (FabH) from Xanthomonas oryzae pv. oryzae (2009), Acta Crystallogr. Sect. F, 65, 460-462.
[Lee 2009b] Lee, J.Y.; Jeong, K.W.; Shin, S.; Lee, J.U.; Kim, Y. Antimicrobial natural products as beta-ketoacyl-acyl carrier protein synthase III inhibitors (2009), Bioorg. Med. Chem., 17, 5408-5413.
[Li 2009] Li, H.Q.; Shi, L.; Li, Q.S.; Liu, P.G.; Luo, Y.; Zhao, J.; Zhu, H.L. Synthesis of C(7) modified chrysin derivatives designing to inhibit beta-ketoacyl-acyl carrier protein synthase III (FabH) as antibiotics (2009), Bioorg. Med. Chem., 17, 6264-6269.
[Singh 2008] Singh, S.; Soni, L.; Gupta, M.; Prabhakar, Y.; Kaskhedikar, S. QSAR studies on benzoylaminobenzoic acid derivatives as inhibitors of beta-ketoacyl-acyl carrier protein synthase III (2008), Eur. J. Med. Chem., 43, 1071-1080.
[Singh 2009] Singh, A.K.; Zhang, Y.M.; Zhu, K.; Subramanian, C.; Li, Z.; Jayaswal, R.K.; Gatto, C.; Rock, C.O.; Wilkinson, B.J. FabH selectivity for anteiso branched-chain fatty acid precursors in low-temperature adaptation in Listeria monocytogenes (2009), FEMS Microbiol. Lett., 301, 188-192.
[Veyron-Churlet 2009] Veyron-Churlet, R.; Molle, V.; Taylor, R.C.; Brown, A.K.; Besra, G.S.; Zanella-Cleon, I.; Fuetterer, K.; Kremer, L. The Mycobacterium tuberculosis beta-ketoacyl-acyl carrier protein synthase III activity is inhibited by phosphorylation on a single threonine residue (2009), J. Biol. Chem., 284, 6414-6424.
[Lee 2009c] Lee, P.J.; Bhonsle, J.B.; Gaona, H.W.; Huddler, D.P.; Heady, T.N.; Kreishman-Deitrick, M.; Bhattacharjee, A.; McCalmont, W.F.; Gerena, L.; Lopez-Sanchez, M.; Roncal, N.E.; Hudson, T.H.; Johnson, J.D.; Prigge, S.T.; Waters, N.C. Targeting the fatty acid biosynthesis enzyme, beta-ketoacyl-acyl carrier protein synthase III (PfKASIII), in the identification of novel antimalarial agents (2009), J. Med. Chem., 52, 952-963.
[Wen 2009] Wen, L.; Chmielowski, J.N.; Bohn, K.C.; Huang, J.K.; Timsina, Y.N.; Kodali, P.; Pathak, A.K. Functional expression of Francisella tularensis FabH and FabI, potential antibacterial targets (2009), Protein Expr. Purif., 65, 83-91.
[Du 2010] Du, Y.; Gisselberg, J.E.; Johnson, J.D.; Lee, P.J.; Prigge, S.T.; Bachmann, B.O. Lactococcus lactis fabH, encoding beta-ketoacyl-acyl carrier protein synthase, can be functionally replaced by the Plasmodium falciparum congener (2010), Appl. Environ. Microbiol., 76, 3959-3966.
[Mueller 2012] Mueller, A.P.; Nomura, C.T. Mutations to the active site of 3-ketoacyl-ACP synthase III (FabH) increase polyhydroxyalkanoate biosynthesis in transgenic Escherichia coli (2012), J. Biosci. Bioeng., 113, 300-306.
[Wang 2013] Wang, Y.; Ma, S. Recent advances in inhibitors of bacterial fatty acid synthesis type II (FASII) system enzymes as potential antibacterial agents (2013), ChemMedChem, 8, 1589-1608.
[Li 2014] Li, J.R.; Li, D.D.; Wang, R.R.; Sun, J.; Dong, J.J.; Du, Q.R.; Fang, F.; Zhang, W.M.; Zhu, H.L. Design and synthesis of thiazole derivatives as potent FabH inhibitors with antibacterial activity (2014), Eur. J. Med. Chem., 75, 438-447.
[Misra 2013] Misra, N.; Patra, M.; Panda, P.; Sukla, L.; Mishra, B. Homology modeling and docking studies of FabH (beta-ketoacyl-ACP synthase III) enzyme involved in type II fatty acid biosynthesis of Chlorella variabilis: a potential algal feedstock for biofuel production (2013), J. Biomol. Struct. Dyn., 31, 241-257.
[Mittal 2015] Mittal, A.; Johnson, M.E. Conformational diversity of bacterial FabH: implications for molecular recognition specificity (2015), J. Mol. Graph. Model., 55, 115-122.
[Shamim 2015] Shamim, A.; Abbasi, S.W.; Azam, S.S. Structural and dynamical aspects of Streptococcus gordonii FabH through molecular docking and MD simulations (2015), J. Mol. Graph. Model., 60, 180-196.
[Kuo 2014] Kuo, J.; Khosla, C. The initiation ketosynthase (FabH) is the sole rate-limiting enzyme of the fatty acid synthase of Synechococcus sp. PCC 7002 (2014), Metab. Eng., 22, 53-59.
[Nanson 2015] Nanson, J.D.; Himiari, Z.; Swarbrick, C.M.; Forwood, J.K. Structural characterisation of the beta-ketoacyl-acyl carrier protein synthases, FabF and FabH, of Yersinia pestis (2015), Sci. Rep., 5, 14797.
[Abugrain 2017] Abugrain, M.E.; Brumsted, C.J.; Osborn, A.R.; Philmus, B.; Mahmud, T. A highly promiscuous beta-ketoacyl-ACP synthase (KAS) III-like protein is involved in pactamycin biosynthesis (2017), ACS Chem. Biol., 12, 362-366 .
[Meng 2018] Meng, Q.; Liang, H.; Gao, H. Roles of multiple KASIII homologues of Shewanella oneidensis in initiation of fatty acid synthesis and in cerulenin resistance (2018), Biochim. Biophys. Acta, 1863, 1153-1163 .
[Zhou 2017] Zhou, Y.; Yang, Y.S.; Song, X.D.; Lu, L.; Zhu, H.L. Study of Schiff-base-derived with dioxygenated rings and nitrogen heterocycle as potential beta-ketoacyl-acyl carrier protein synthase III (FabH) inhibitors (2017), Chem. Pharm. Bull., 65, 178-185 .
[Zhang 2019] Zhang, D.; Zhang, F.; Liu, W. A KAS-III heterodimer in lipstatin biosynthesis nondecarboxylatively condenses C8 and C14 fatty acyl-CoA substrates by a variable mechanism during the establishment of a C22 aliphatic skeleton (2019), J. Am. Chem. Soc., 141, 3993-4001 .
[Cao 2016] Cao, W.; Ma, W.; Zhang, B.; Wang, X.; Chen, K.; Li, Y.; Ouyang, P. Improved pinocembrin production in Escherichia coli by engineering fatty acid synthesis (2016), J. Ind. Microbiol. Biotechnol., 43, 557-566 .
[Nofiani 2019] Nofiani, R.; Philmus, B.; Nindita, Y.; Mahmud, T. 3-Ketoacyl-ACP synthase (KAS) III homologues and their roles in natural product biosynthesis (2019), MedChemComm, 10, 1517-1530 .
[Lee 2018] Lee, W.C.; Jeong, M.C.; Lee, Y.; Kwak, C.; Lee, J.Y.; Kim, Y. Structure and substrate specificity of beta-ketoacyl-acyl carrier protein synthase III from Acinetobacter baumannii (2018), Mol. Microbiol., 108, 567-577 .
[Yu 2016] Yu, Y.; Ma, J.; Miao, X.; Wang, H. Biological function research of 3-ketoacyl ACP synthase III from different bacteria (2016), Prog. Biochem. Biophys., 43, 1004-1012 .
[Choi 2000c] Choi, K.; Heath, R.; Rock, C. beta-Ketoacyl-acyl carrier protein synthase III (FabH) is a determining factor in branched-chain fatty acid biosynthesis (2000), J. Bacteriol., 182, 365-370 .